EMP70 (SGD:S000004073)
Organism: Saccharomyces cerevisiae S288C
Type: Gene Ontology causal activity model

Annotated activities:
- EMP70 acts in pseudohyphal growth [genetic interaction: PMID 18178563]
- EMP70 acts in intracellular copper ion homeostasis [genetic interaction: PMID 20681974]
- EMP70 acts in invasive growth in response to glucose limitation [mutant phenotype: PMID 18178563]
- EMP70 has no recorded molecular function [no data found: GO_REF:0000015]
- EMP70 acts in vacuolar transport [genetic interaction: PMID 20526336]
- EMP70 acts in endosomal transport [mutant phenotype: PMID 20526336]
Other statements:
- EMP70 (located in endosome) [direct assay: PMID 8314797]
- EMP70 (located in fungal-type vacuole membrane) [direct assay: PMID 20681974]